Phospholipid metabolism in Syntrophomonas wolfei subsp. wolfei (strain DSM 2245B / Goettingen)

Class: Lipid metabolism

Member: Phosphate acyltransferase, gene plsX (Swol_0771), UniProt Q0AYW2, EC 2.3.1.274
  a fatty acyl-[ACP] + phosphate = an acyl phosphate + holo-[ACP] [RHEA:42292]
  Location: Cytoplasm
  Function: Catalyzes the reversible formation of acyl-phosphate (acyl-PO(4)) from acyl-[acyl-carrier-protein] (acyl-ACP). This enzyme utilizes acyl-ACP as fatty acyl donor, but not acyl-CoA.
  Evidence for the pathway: by sequence model
Member: Glycerol-3-phosphate acyltransferase, gene plsY (Swol_1324), UniProt Q0AXC2, EC 2.3.1.275
  an acyl phosphate + sn-glycerol 3-phosphate = a 1-acyl-sn-glycero-3-phosphate + phosphate [RHEA:34075]
  Location: Cell membrane; Multi-pass membrane protein
  Evidence for the pathway: by sequence model
